Compound: Vanillate
KEGG compound C06672
Also called: Vanillic acid; 4-Hydroxy-3-methoxybenzoate; 4-Hydroxy-3-methoxybenzoic acid

Properties
  Formula: C8H8O4
  Exact mass: 168.0423
  Mol weight: 168.15

Reactions
  Vanillate + NAD+ + H2O <=> 4-Hydroxy-3-methoxy-benzaldehyde + Oxygen + NADH + H+ (R05273, EC 1.2.3.9)
  Vanillate + Oxygen + NADH + H+ <=> 3,4-Dihydroxybenzoate + NAD+ + H2O + Formaldehyde (R05274, EC 1.14.13.82)
  4-Hydroxy-3-methoxy-benzaldehyde + NAD+ + H2O <=> Vanillate + NADH + H+ (R05699, EC 1.2.1.67)
  Vanillate + Cob(I)alamin <=> 3,4-Dihydroxybenzoate + Methylcobalamin (R07668, EC 2.1.1.382, 2.1.1.-)
  5-Carboxyvanillic acid <=> Vanillate + CO2 (R09278)
  Vanillate + Tetrahydrofolate <=> 3,4-Dihydroxybenzoate + 5-Methyltetrahydrofolate (R10136, EC 2.1.1.341)
  1-O-Vanilloyl-beta-D-glucose + Cyanidin 3-O-glucoside <=> Vanillate + Cyanidin 3,7-di-O-beta-D-glucoside (R10259, EC 2.4.1.300)
  1-O-Vanilloyl-beta-D-glucose + Pelargonidin 3-O-glucoside <=> Vanillate + Pelargonidin 3,7-di-O-beta-D-glucoside (R10296, EC 2.4.1.300)
  1-O-Vanilloyl-beta-D-glucose + Delphinidin 3-O-glucoside <=> Vanillate + Delphinidin 3,7-di-O-beta-D-glucoside (R10297, EC 2.4.1.300)

Pathways
  Aminobenzoate degradation (map00627)
  Metabolic pathways (map01100)
  Microbial metabolism in diverse environments (map01120)

Classification
  Dietary phytochemicals [br08012.html] > Flavonoids

Cross-references
  CAS: 121-34-6
  PubChem: 8897
  KNApSAcK: C00002682
  PDB-CCD: VNL[PDBj]
  NIKKAJI: J5.337F
